SBML model, repository ICB-DCM/solverstudy: romond1

Organism: Homo sapiens


Species
- cyclinB: symbol C1; initial 2; UniProt Q8WWL7 CCNB3
- cyclinE: symbol C2; initial 0; UniProt P24864 CCNE1
- cdk1: symbol M1; initial 1; UniProt P06493 CDK1
- cdk2: symbol M2; initial 0; UniProt P24941 CDK2
- ubiquitin ligase: symbol X1; initial 0; UniProt Q9UBT2 UBA2
- Ubiquitin ligase 2: symbol X2; initial 0; UniProt Q9UBT2 UBA2

Reactions
1. cdk2 mediated cyclinB synthesis: (nothing) => cyclinB
   modifier: cdk2 (lowers the rate)
   rate = compartment * vi1 * Kim1 / (Kim1 + M2)
   GO:0004693
2. cyclinE degradation: cyclinE => (nothing)
   rate = compartment * kd2 * C2
   GO:0008054
3. Ubiquitin ligase mediated cyclinB degradation: cyclinB => (nothing)
   modifier: ubiquitin ligase (raises the rate)
   rate = compartment * vd1 * X1 * C1 / (K_d1 + C1)
   GO:0008054
4. cyclinB degradation: cyclinB => (nothing)
   rate = compartment * kd1 * C1
   GO:0008054
5. cyclinE synthesis: (nothing) => cyclinE
   modifier: cdk1 (lowers the rate)
   rate = compartment * vi2 * Kim2 / (Kim2 + M1)
6. Ubiquitin ligase mediated cyclinE degradation: cyclinE => (nothing)
   modifier: Ubiquitin ligase 2 (raises the rate)
   rate = compartment * vd2 * X2 * C2 / (K_d2 + C2)
   GO:0008054

Rules and equations
- d(X2)/dt = U3 * (1 - X2) / (H3 + 1 - X2) - U4 * X2 / (H4 + X2)
- d(M2)/dt = U1 * (1 - M2) / (H1 + 1 - M2) - U2 * M2 / (H2 + M2)
- d(X1)/dt = V3 * (1 - X1) / (K3 + 1 - X1) - V4 * X1 / (K4 + X1)
- d(M1)/dt = V1 * (1 - M1) / (K1 + 1 - M1) - V2 * M1 / (K2 + M1)
- U3 = M2 * U_M3
- U1 = C2 / (Kc2 + C2) * U_M1
- V3 = M1 * V_M3
- V1 = C1 / (Kc1 + C1) * V_M1

Parameters
H1 = 0.01; H2 = 0.01; H3 = 0.01; H4 = 0.01; K1 = 0.01; K2 = 0.01; K3 = 0.01; K4 = 0.01; K_d1 = 0.02 uM; K_d2 = 0.02 uM; Kc1 = 0.5 uM; Kc2 = 0.5 uM
Kim1 = 0.03; Kim2 = 0.03; U2 = 0.15 min 1; U4 = 0.05 min 1; U_M1 = 0.3 min 1; U_M3 = 0.1 min 1; V2 = 0.15 min 1; V4 = 0.05 min 1; V_M1 = 0.3 min 1; V_M3 = 0.1 min 1; kd1 = 0.001 min 1; kd2 = 0.001 min 1
vd1 = 0.025 uM min 1; vd2 = 0.025 uM min 1; vi1 = 0.05 uM min 1; vi2 = 0.05 uM min 1